Reaction: beta-D-glucose + methanol = methyl beta-D-glucopyranoside + H2O
Mass and charge balanced.

The same reaction in each source database:
- SABIO-RK: H2O + beta-Methyl-D-glucopyranoside = Methanol + beta-D-Glucose

Names: beta-glucosidase
EC numbers: 3.2.1.21 (beta-glucosidase)
Source identifiers: SABIO-RK 6942
MetaNetX MNXR133069
